MPP3: innate immunity interactions
Curated in InnateDB. Organism: Homo sapiens.

APP interacts with MPP3 (physical association). protein array, PMID 21832049
ERBB2IP physically interacts with MPP3 (physical interaction). peptide array, PMID 15123239; unspecified method, PMID 15123239